An enzyme

Reaction:
(S)-malate + NAD+ = pyruvate + CO2 + NADH

Reactions in KEGG:
(S)-Malate + NAD+ <=> Pyruvate + CO2 + NADH + H+ (R00214)

Substrates:
(S)-malate; NAD+

Products:
pyruvate; CO2; NADH

Pathways:
Pyruvate metabolism (map00620)
Carbon fixation in photosynthetic organisms (map00710)
Metabolic pathways (map01100)
Microbial metabolism in diverse environments (map01120)

Name of this enzyme: malate dehydrogenase (decarboxylating)
EC 1.1.1.39
Class: Oxidoreductases > Acting on the CH-OH group of donors > With NAD+ or NADP+ as acceptor
Systematic name: (S)-malate:NAD+ oxidoreductase (decarboxylating)
Also called: 'malic' enzyme (ambiguous); pyruvic-malic carboxylase (ambiguous); NAD-specific malic enzyme (ambiguous); NAD-malic enzyme (ambiguous); malate dehydrogenase (decarboxylating) (ambiguous)

Comment:
There are several forms of malate dehydrogenases that differ in their use of substrates and cofactors. This particular form is found only in the plant kingdom. Unlike EC 1.1.1.38, which catalyses a similar reaction, this enzyme can not bind oxaloacetate, and thus does not decarboxylate exogeneously-added oxaloacetate. cf. EC 1.1.1.37, malate dehydrogenase; EC 1.1.1.38, malate dehydrogenase (oxaloacetate-decarboxylating); and EC 1.1.1.83, D-malate dehydrogenase (decarboxylating).

Orthologs:
malate dehydrogenase (decarboxylating) (K00028): Arabidopsis NAD-ME1, NAD-ME2

History:
EC 1.1.1.39 created 1961

References:
Macrae AR. Isolation and properties of a 'malic' enzyme from cauliflower bud mitochondria. Biochem J 122:495-501 (1971) PMID:4399380
Grover SD et al. Purification of NAD malic enzyme from potato and investigation of some physical and kinetic properties. Arch Biochem Biophys 209:396-407 (1981) PMID:7294802
Wedding RT and Black MK. Physical and Kinetic Properties and Regulation of the NAD Malic Enzyme Purified from Leaves of Crassula argentea. Plant Physiol 72:1021-8 (1983) PMID:16663114
Wedding RT. Malic enzymes of higher plants: characteristics, regulation, and physiological function. Plant Physiol 90:367-71 (1989) PMID:16666776
